N-(3-phenoxycinnamyl)acetohydroxamic acid
Rattus norvegicus, Comparative Toxicogenomics Database, MeSH C056614

N-(3-phenoxycinnamyl)acetohydroxamic acid results in decreased activity of protein:
- Alox5 (PMID 11529688)
